Data on one enzyme class from the literature (BRENDA) (part 18 of 26)

Expression:
- gene PF11_0192 is expressed in erythrocytic stages as a long and a short version; Plasmodium falciparum [Miao 2010]
- quantitative RT-PCR analysis of the expression of HAT family genes in response to hest stress, overview; Arabidopsis thaliana [Hu 2015]
- down-regulated (Tip60 is downregulated in breast cancer); Homo sapiens, Drosophila melanogaster [Fiorentino 2018]
- down-regulated (down-regulation of Tip60 and DNMT1 by RNA interference, dramatically reduced the levels of acetylated H2AK5); Homo sapiens [Achour 2009]
- down-regulated (down-regulation of p300 by siRNA prevents UV-induced matrix metalloproteinase MMP-1 expression and inhibits UV-enhanced phosphorylation of H2AX, p53 level, and acetyl-H3); Homo sapiens [Kim 2009b]
- down-regulated (downregulation by RNA interference decreases the MYST1 content in human cells and results in lowered Lys16 acetylation in histone H4); Homo sapiens [Dmitriev 2008]
- down-regulated (the enzyme expression is decreased significantly in the bone tissue sections of ovariectomized mice or aged mice); Mus musculus [Zhang 2016]
- down-regulated (the expression of nuclear and total cellular enzyme proteins is decreased following 5 mM valproic acid exposure for 6 h); Mus musculus [Lamparter 2016]
- up-regulated (Gcn5 is upregulated in human malignancies including non-small-cell lung cancer (NSCLC), colon cancer, and glioma); Homo sapiens [Fiorentino 2018]
- up-regulated (UV irradiation of cultured human dermal fibroblasts induces matrix metalloproteinase MMP-1 expression and increases the level of phosphorylation of H2AX, p53 and the acetylation of histone H3); Homo sapiens [Kim 2009b]
- up-regulated (although downregulation of UHRF1 by RNA interference enhances Tip60 expression, a significant decrease of the level of acetylated H2AK5 is observed); Homo sapiens [Achour 2009]
- up-regulated (during oocyte development, there is about 5fold increase between 14 days and full-grown germinal vesicle stage oocytes); Mus musculus [Yin 2017]
- up-regulated (enzyme GCN5 is upregulated by heat stress); Arabidopsis thaliana [Hu 2015]
- up-regulated (in immune-related disease, HBO1 is upregulated in synovial fibroblasts, which are the key pathogenic factors contributing to the development and progression of rheumatoid arthritis); Homo sapiens, Mus musculus [Lan 2020]
- up-regulated (the enzyme activity is upregulated in hepatocellular carcinoma compared to non-malignant liver tissues); Homo sapiens [Inagaki 2016b]
- up-regulated (transfected cells increase acetyltransferase activity 2fold, and by the treatment with the lipid second messenger ceramide); Homo sapiens [Ko 2009]
- up-regulated (transfected cells increase acetyltransferase activity 3fold, and by the treatment with the lipid second messenger ceramide); Homo sapiens [Ko 2009]

Localisation:
- recruitment of HATs and HDACs by IkappaBalpha, IKKalpha and IKKgamma; Mammalia [Calao 2008]
- subcellular localization pattern for TgElp3, overview; Toxoplasma gondii [Stilger 2013]
- autophagosome; Homo sapiens [Ouyang 2019]
- autosome; Drosophila melanogaster [Voss 2009]
- centrosome; Homo sapiens [Lu Vo 2017]
- chromatin; Rattus norvegicus, Saccharomyces cerevisiae, Bos taurus, Homo sapiens [Gallwitz 1972, Fukushima 1980, Travis 1984, Wong 1980, Garcea 1980, Chen 2008]
- chromatin (a minor part of enzyme form B is chromatin associated); Zea mays [Lusser 1999]
- chromatin (associated); Betapolyomavirus macacae [Otto 1980]
- chromatin (enzyme form A); Bos taurus [Bohm 1980]
- chromatin enzyme form I; Artemia nauplii [Estepa 1983]
- cytoplasm; Toxoplasma gondii [Vonlaufen 2010]
- cytoplasm (and nucleus); Plasmodium falciparum [Miao 2010]
- cytoplasm (enzyme form B); Rattus norvegicus, Zea mays, Pisum sativum [Garcea 1980, Eberharter 1996, Mingarro 1993, Lusser 1999]
- cytoplasm (enzyme form CI and CII); Rattus norvegicus [Yukioka 1984]
- cytoplasm enzyme form B; Physarum polycephalum [Lopez-Rodas 1992]
- cytosol (cytosolic Hat1-RbAp48 associate with histones H3 and H4, and Asf1 in vivo); Gallus gallus [Barman 2008]
- endoplasmic reticulum membrane (catalytic site facing the lumen of the endoplasmic reticulum/endoplasmic reticulum Goli intermediate compartment (ER/ERGIC)); Homo sapiens [Ko 2009]
- Golgi membrane (catalytic site facing the lumen of the endoplasmic reticulum/endoplasmic reticulum Goli intermediate compartment (ER/ERGIC)); Homo sapiens [Ko 2009]
- lipid droplet; Saccharomyces cerevisiae [Dacquay 2017]
- mitochondrial outer membrane (due to possession of a unique C-terminal transmembrane domain, the enzyme localizes the protein to the mitochondrion. TgElp3 is devoid of known mitochondrial targeting signals. The enzyme is oriented with its catalytic components facing the cytosol and its C-terminal transmembrane domain inserted into the outer mitochondrial membrane, consistent with a tail-anchored membrane protein. The mechanism of trafficking to the outer mitochondrial membrane involves a unique C-terminal transmembrane domain present only on Elp3 homologues of apicomplexan protozoa and other select chromalveolates. TgElp3 is essential for parasite viability and must be positioned at the mitochondrial surface); Toxoplasma gondii [Stilger 2013]
- mitochondrion; Saccharomyces cerevisiae, Mus musculus [Ouyang 2019, Dent 2017]
- mitoplast (the Gcn5 protein is present inside mitoplasts); Saccharomyces cerevisiae [Ouyang 2019]
- nucleoplasm; Mus musculus [Toleman 2006]
- nucleosome; Mus musculus, Homo sapiens [Toleman 2006, Iizuka 2009, Cai 2009]
- nucleosome (closely associated with, enzyme forms B and DB); Bos taurus [Bohm 1980]
- nucleus; Rattus norvegicus, Bos taurus, Sus scrofa, Betapolyomavirus macacae, Artemia salina, Homo sapiens, Saccharomyces cerevisiae, Drosophila melanogaster, Mus musculus, Arabidopsis thaliana, Caenorhabditis elegans, Danio rerio, Mammalia, Toxoplasma gondii, Gallus gallus [Gallwitz 1972, Libby 1978, Fukushima 1980, Kelner 1984, Wiktorowicz 1981, Wong 1991, Otto 1980, Wiktorowicz 1982, Cano 1979, Park 2005, Bardag-Gorce 2007, Mantelingu 2007, Barrios 2007, Stimson 2005, Guidez 2005, Huang 2005, Ciurciu 2006, Gong 2006, Voss 2009, Perez-Campo 2009, Li 2010, Kim 2009a, Berndsen 2008, Wang 2010, Leemhuis 2008]
- nucleus; further papers [Iizuka 2009, Chen 2008, Cai 2009, Fillingham 2008, Miotto 2010, Kim 2009b, Calao 2008, Liu 2013, Jeffers 2016a, Kikuchi 2015, Secci 2014, Simo-Riudalbas 2015, Wapenaar 2015, Chen 2013, Feller 2015, Fuellgrabe 2013, Hu 2015, Jeffers 2016b, Lan 2020, Fiorentino 2018, Dent 2017, Lamparter 2016]
- nucleus (HAT-B complex is mainly localized in); Saccharomyces cerevisiae [Poveda 2004]
- nucleus (HBO1 is targeted to origins through a direct interaction with the licensing regulator Cdt1); Homo sapiens [Miotto 2008]
- nucleus (and cytoplasm); Plasmodium falciparum [Miao 2010]
- nucleus (enzyme form A); Rattus norvegicus [Garcea 1980]
- nucleus (enzyme form A and B); Rattus norvegicus [Libby 1980]
- nucleus (enzyme forms B and DB); Bos taurus [Bohm 1980]
- nucleus (enzyme forms NI and NII); Rattus norvegicus [Yukioka 1984]
- nucleus (macronucleus, enzyme form A); Tetrahymena thermophila [Ohba 1999]
- nucleus (recruitment of Hat1p to chromatin is linked to DNA double-strand breaks, e.g. at the MAT locus, nuclear Hat1p-associated histone chaperone Hif1p is also recruited to an endonuclease HO-induced double-strand break with a similar distribution, the enzyme influences the chromatin structure at double-strand breaks, its recruitment to double-strand breaks is independent of recombinational repair, overview); Saccharomyces cerevisiae [Qin 2006]
- nucleus (the enzyme is bound to histone H4 in the nucleus of Hep-3B cells); Homo sapiens [Zheng 2013]
- nucleus enzyme form A1 and A2; Physarum polycephalum [Lopez-Rodas 1992]
- nucleus enzyme forms I and II; Sus scrofa [Attisano 1990]
- nucleus enzyme forms II and III; Artemia nauplii [Estepa 1983]
- soluble; Saccharomyces cerevisiae [Poveda 2008]
- viral capsid; Betapolyomavirus macacae [Otto 1980]

Source tissue:
- GCN5 is upregulated in non-small cell lung carcinoma cells, colon cancer, and glioma; Homo sapiens [Fiorentino 2018]
- HBO1 is highly expressed in testis or ovary. Tissue-specific acetyltransferase activity of HBO1; Homo sapiens [Lan 2020]
- KAT2B is underexpressed in hepatocellular carcinoma, esophageal squamous cell carcinoma, and ovarian and gastric cancer; Homo sapiens [Fiorentino 2018]
- MYST2/HBO1 is overexpressed in different types of cancer; Homo sapiens [Fiorentino 2018]
- Moz gene is expressed throughout the developing embryo and in most adult organs; Mus musculus [Voss 2009]
- Tip60 is downregulated in breast cancer; Homo sapiens [Fiorentino 2018]
- Tip60 is part of the evolutionarily conserved NuA4 complex; Homo sapiens [Achour 2009]
- aurora kinase A colocalalizes with ARD1 during cell division and cell migration, aurora A colocalizes with ARD1 at centrosomes during cell division in prophase, metaphase, anaphase, and telophase; Homo sapiens [Lu Vo 2017]
- colocalization of Foxp3 and PCAF in nuclei of T-regulatory cells (Tregs); Mus musculus [Liu 2019a]
- enzyme GCN5 expression analysis in different tissues from fasted (4 h) and anesthetized mice, overview; Mus musculus [Dent 2017]
- enzyme MOF/MYST1 is downregulated in ovarian, medulloblastoma, breast, colorectal and gastric carcinomas. Upregulated in NSCLC and oral tongue squamous cell carcinoma where it is associated with tumor growth; Homo sapiens [Fiorentino 2018]
- fairly constant levels of Hat1 protein throughout the cell cycle, soluble histone H4 Hat1-dependently acetylated on Lys12 is present in cells arrested at all cell cycle stages, G1, S, G2/M and also G0; Saccharomyces cerevisiae [Poveda 2008]
- organ-specific expression patterns of HAT genes, overview; Vitis vinifera [Aquea 2010]
- preformed enzyme form B is stored during embryogenesis to be available at the very early germination peroid; Zea mays [Lusser 1999]
- semiquantitative determination of enzyme in primary cancers of different tissues, overview. Hbo1 is approximately equimolar with the number of active replication origins in normal human fibroblasts but is an order of magnitude more abundant in both MCF7 and Saos-2 established cancer cell lines. Strong Hbo1 protein expression in carcinomas of the testis, ovary, breast, stomach/esophagus, and bladder; Homo sapiens [Iizuka 2009]
- tissue-specific response of KATs, particularly in the adipose tissues where specific KATs (PCAF and GCN5L2), HAT activity, and H3K9ac increase in the metabolically active brown adipose tissue while HAT1, HAT activity and H3K9ac decrease in white adipose tissue. Liver shows significant increases in the KAT PCAF whereas skeletal muscle decreases CBP and GCN5L2. Both liver and skeletal muscle show no change in HAT activity and H3K9me3 increases in muscle during torpor. In liver, protein levels of CBP are significantly reduced to during interbout arousal (IA) as compared to values for animals that are euthermic in the cold room. In skeletal muscle, CBP protein levels are significantly reduced during late torpor (LT). Levels of CBP do not fluctuate significantly over the course of the torpor-arousal cycle; Ictidomys tridecemlineatus [Rouble 2018]
- tissue-specific response of KATs, particularly in the adipose tissues where specific KATs (PCAF and GCN5L2), HAT activity, and H3K9ac increase in the metabolically active brown adipose tissue while HAT1, HAT activity and H3K9ac decrease in white adipose tissue. Liver shows significant increases in the KAT PCAF whereas skeletal muscle decreases CBP and GCN5L2. Both liver and skeletal muscle show no change in HAT activity and H3K9me3 increases in muscle during torpor. Levels of PCAF are significantly elevated over controls during four stages: entrance into torpor (EN), early torpor (ET), late torpor (LT) and early arousal. Protein levels of PCAF do not change significantly over torpor-arousal. In brown adipose tissue, protein levels of PCAF are significantly elevated during EN by 1.9fold over cold room (EC); Ictidomys tridecemlineatus [Rouble 2018]
- tissue-specific response of KATs, particularly in the adipose tissues where specific KATs (PCAF and GCN5L2), HAT activity, and H3K9ac increase in the metabolically active brown adipose tissue while HAT1, HAT activity and H3K9ac decrease in white adipose tissue. Liver shows significant increases in the KAT PCAF whereas skeletal muscle s decreased CBP and GCN5L2. Both liver and skeletal muscle show no change in HAT activity and H3K9me3 increases in muscle during torpor. No significant fluctuations are observed for protein levels of HAT1 in liver over the torpor-arousal cycle. Protein levels of HAT1 do not change significantly over torpor-arousal. Protein levels of HAT1 in brown adipose tissue are significantly reduced during early torpor (ET) and interbout arousal (IA) to 0.6 of cold room (EC) level; Ictidomys tridecemlineatus [Rouble 2018]
- tissue-specific response of KATs, particularly in the adipose tissues where specific KATs (PCAF and GCN5L2), HAT activity, and H3K9ac increase in the metabolically active brown adipose tissue while HAT1, HAT activity and H3K9ac decrease in white adipose tissue. Liver shows significant increases in the KAT PCAF whereas skeletal muscles decreased CBP and GCN5L2. Both liver and skeletal muscle show no change in HAT activity and H3K9me3 increases in muscle during torpor. Protein levels of GCN5L2 are significantly decreased during late torpor (LT) when compared to early torpor (ET), and subsequently increased during early arousal (EA)by 1.4fold over controls. GCN5L2 are significantly lowered during topor (EN), LT, EA and IA, but not during ET. Levels of GCN5L2 are also elevated during LT by 1.4fold before significantly decreasing during interbout arousal (IA) to 0.7 of cold room (EC); Ictidomys tridecemlineatus [Rouble 2018]
- ubiquitous expression of MORF protein in human tissue; Homo sapiens [Champagne 1999]
- 3T3-L1 cell; Mus musculus [Badri 2008]
- A-2780 cell; Homo sapiens [Dekker 2009]
- A-549 cell; Homo sapiens [Huang 2005, Iizuka 2009, Chen 2013]
- adipose tissue; Mus musculus [Badri 2008]
- aortic smooth muscle cell; Homo sapiens [Ouyang 2019]
- axis (of embryos); Pisum sativum [Sendra 1986]
- B-cell; Mus musculus [Perez-Campo 2009]
- blastocyst; Mus musculus [Voss 2009]
- bone marrow; Mus musculus [Perez-Campo 2009]
- bone marrow decreased GCN5 in osteoporotic bone marrow; Mus musculus [Zhang 2015]
- brain (HBO1); Homo sapiens [Voss 2009]
- brain (mushroom bodies, expression of Enok); Drosophila melanogaster [Voss 2009]
- brain (the Qkf gene, in addition to being strongly expressed in the developing cerebral cortex and in adult neural stem cells, is also expressed in post-mitotic cells such as neurons); Mus musculus [Voss 2009]
- breast cancer cell; Homo sapiens [Iizuka 2009, Liu 2013, Liu 2019b, Fiorentino 2018, Rollins 2017]
- brown adipose tissue; Ictidomys tridecemlineatus [Rouble 2018]
- C4-2 cell; Homo sapiens [Gong 2006]
- cardiomyocyte; Rattus norvegicus [Morimoto 2008]
- CCD-1095Sk cell; Homo sapiens [Thorsheim 2016]
- cell culture; Homo sapiens [Miotto 2008]
- cell culture (H4 acetylation at origins by HBO1 is cell-cycle regulated, with maximal activity at the G1/S transition); Homo sapiens [Miotto 2010]
- cell culture (african green monkey kidney cell line CV-1 infected with SV40); Betapolyomavirus macacae [Otto 1980]
- colonic cancer cell; Homo sapiens [Fiorentino 2018]
- colorectal cancer cell; Homo sapiens [Fiorentino 2018]
- commercial preparation; Homo sapiens [Dekker 2009, Ghizzoni 2009]
- DMS-114 cell; Homo sapiens [Simo-Riudalbas 2015]
- DT-40 cell; Gallus gallus [Barman 2008, Kikuchi 2015]
- embryo; Drosophila melanogaster [Wiegand 1981]
- embryo (cortex, CBP is expressed throughout embryogenesis, enzyme levels are decreasing postnatally); Mus musculus [Wang 2010]

Enzyme: EC 2.3.1.48: histone acetyltransferase.

References:
[Gallwitz 1972] Gallwitz, D.; Sures, I. Histone acetylation. Purification and properties of three histone-specific acetyltransferases from rat thymus nuclei (1972), Biochim. Biophys. Acta, 263, 315-328.
[Libby 1978] Libby, P.R. Calf liver nuclear N-acetyltransferases. Purification and properties of two enzymes with both spermidine acetyltransferase and histone acetyltransferase activities (1978), J. Biol. Chem., 253, 233-237.
[Fukushima 1980] Fukushima, M.; Ota, K.; Fujimoto, D.; Horiuchi, K. Nucleosome-histone acetyltransferase from rat liver chromatin (1980), Biochem. Biophys. Res. Commun., 92, 1409-1414.
[Sendra 1986] Sendra, R.; Salvador, M.L.; Lopez-Rodas, G.; Tordera, V.; Franco, L. A plant histone acetyltransferase specific for H3 in nucleosomes (1986), Plant Sci., 46, 189-194.
[Libby 1980] Libby, P.R. Rat liver nuclear N-acetyltransferases: separation of two enzymes with both histone and spermidine acetyltransferase activity (1980), Arch. Biochem. Biophys., 203, 384-389.
[Lopez-Rodas 1992] Lopez-Rodas, G.; Brosch, G.; Golderer, G.; Lindner, H.; Grobner, P.; Loidl, P. Enzymes involved in the dynamic equilibrium of core histone acetylation of Physarum polycephalum (1992), FEBS Lett., 296, 82-86.
[Attisano 1990] Attisano, L.; Lewis, P.N. Purification and characterization of two porcine liver nuclear histone acetyltransferases (1990), J. Biol. Chem., 265, 3949-3955.
[Travis 1984] Travis, G.H.; Colavito-Shepanski, M.; Grunstein, M. Extensive purification and characterization of chromatin-bound histone acetyltransferase from Saccharomyces cerevisiae (1984), J. Biol. Chem., 259, 14406-14412.
[Yukioka 1984] Yukioka, M.; Sasaki, S.; Qi, S.L.; Inoue, A. Two species of histone acetyltransferase in rat liver nuclei (1984), J. Biol. Chem., 259, 8372-8377.
[Kelner 1984] Kelner, D.N.; McCarty, K.S. Porcine liver nuclear histone acetyltransferase. Partial purification and basic properties (1984), J. Biol. Chem., 259, 3413-3419.
[Wiktorowicz 1981] Wiktorowicz, J.E.; Campos, K.L.; Bonner, J. Substrate and product inhibition initial rate kinetics of histone acetyltransferase (1981), Biochemistry, 20, 1464-1467.
[Wong 1980] Wong, L.J.C. Effect of sea urchin sperm chromatin on histone acetylation (1980), Biochem. Biophys. Res. Commun., 97, 1362-1369.
[Wong 1991] Wong, L.J.C.; Sharpe, D.J.; Wong, S.S. High-mobility group and other nonhistone substrates for nuclear histone N-acetyltransferase (1991), Biochem. Genet., 29, 461-475.
[Otto 1980] Otto, B.; Bohm, J.; Knippers, R. A histone-specific acetyltransferase is associated with simian-virus-40 chromatin (1980), Eur. J. Biochem., 112, 363-366.
[Wiktorowicz 1982] Wiktorowicz, J.E.; Bonner, J. Studies on histone acetyltransferase. Partial purification and basic properties (1982), J. Biol. Chem., 257, 12893-12900.
[Wiegand 1981] Wiegand, R.C.; Brutlag, D.L. Histone acetylase from Drosophila melanogaster specific for H4 (1981), J. Biol. Chem., 256, 4578-4583.
[Garcea 1980] Garcea, R.L.; Alberts, B.M. Comparative studies of histone acetylation in nucleosomes, nuclei, and intact cells. Evidence for special factors which modify acetylase action (1980), J. Biol. Chem., 255, 11454-11463.
[Estepa 1983] Estepa, I.; Pestana, A. Isolation and partial characterization of three histone-specific acetyltransferases from Artemia (1983), Eur. J. Biochem., 132, 249-254.
[Bohm 1980] Bohm, J.; Schlaeger, E.J.; Knippers, R. Acetylation of nucleosomal histones in vitro (1980), Eur. J. Biochem., 112, 353-362.
[Cano 1979] Cano, A.; Pestana, A. Purification and properties of a histone acetyltransferase from Artemia salina, highly efficient with H1 histone (1979), Eur. J. Biochem., 97, 65-72.
[Eberharter 1996] Eberharter, A.; Lechner, T.; Goralik-Schramel, M.; Loidl, P. Purification and characterization of the cytoplasmic histone acetyltransferase B of maize embryos (1996), FEBS Lett., 386, 75-81.
[Mingarro 1993] Mingarro, I.; Sendra, R.; Salvador, M.L.; Franco, L. Site specificity of pea histone acetyltransferase B in vitro (1993), J. Biol. Chem., 268, 13248-13252.
[Champagne 1999] Champagne, N.; Bertos, N.R.; Pelletier, N.; Wang, A.H.; Vezmar, M.; Yang, Y.; Heng, H.H.; Yang, X.J. Identification of a human histone acetyltransferase related to monocytic leukemia zinc finger protein (1999), J. Biol. Chem., 274, 28528-28536.
[Ohba 1999] Ohba, R.; Steger, D.J.; Brownell, J.E.; Mizzen, C.A.; Cook, R.G.; Cote, J.; Workman, J.L.; Allis, C.D. A novel H2A/H4 nucleosomal histone acetyltransferase in Tetrahymena thermophila (1999), Mol. Cell. Biol., 19, 2061-2068.
[Lusser 1999] Lusser, A.; Eberharter, A.; Loidl, A.; Goralik-Schramel, M.; Horngacher, M.; Haas, H.; Loidl, P. Analysis of the histone acetyltransferase B complex of maize embryos (1999), Nucleic Acids Res., 27, 4427-4435.
[Poveda 2004] Poveda, A.; Pamblanco, M.; Tafrov, S.; Tordera, V.; Sternglanz, R.; Sendra, R. Hif1 is a component of yeast histone acetyltransferase B, a complex mainly localized in the nucleus (2004), J. Biol. Chem., 279, 16033-16043.
[Park 2005] Park, P.H.; Lim, R.W.; Shukla, S.D. Involvement of histone acetyltransferase (HAT) in ethanol-induced acetylation of histone H3 in hepatocytes: potential mechanism for gene expression (2005), Am. J. Physiol. Gastrointest. Liver Physiol., 289, G1124-G1136.
[Bardag-Gorce 2007] Bardag-Gorce, F.; French, B.A.; Joyce, M.; Baires, M.; Montgomery, R.O.; Li, J.; French, S. Histone acetyltransferase p300 modulates gene expression in an epigenetic manner at high blood alcohol levels (2007), Exp. Mol. Pathol., 82, 197-202.
[Toleman 2006] Toleman, C.A.; Paterson, A.J.; Kudlow, J.E. The histone acetyltransferase NCOAT contains a zinc finger-like motif involved in substrate recognition (2006), J. Biol. Chem., 281, 3918-3925.
[Mantelingu 2007] Mantelingu, K.; Kishore, A.H.; Balasubramanyam, K.; Kumar, G.V.; Altaf, M.; Swamy, S.N.; Selvi, R.; Das, C.; Narayana, C.; Rangappa, K.S.; Kundu, T.K. Activation of p300 histone acetyltransferase by small molecules altering enzyme structure: probed by surface-enhanced Raman spectroscopy (2007), J. Phys. Chem. B, 111, 4527-4534.
[Barrios 2007] Barrios, A.; Selleck, W.; Hnatkovich, B.; Kramer, R.; Sermwittayawong, D.; Tan, S. Expression and purification of recombinant yeast Ada2/Ada3/Gcn5 and Piccolo NuA4 histone acetyltransferase complexes (2007), Methods, 41, 271-277.
[Stimson 2005] Stimson, L.; Rowlands, M.G.; Newbatt, Y.M.; Smith, N.F.; Raynaud, F.I.; Rogers, P.; Bavetsias, V.; Gorsuch, S.; Jarman, M.; Bannister, A.; Kouzarides, T.; McDonald, E.; Workman, P.; Aherne, G.W. Isothiazolones as inhibitors of PCAF and p300 histone acetyltransferase activity (2005), Mol. Cancer Ther., 4, 1521-1532.
[Guidez 2005] Guidez, F.; Howell, L.; Isalan, M.; Cebrat, M.; Alani, R.M.; Ivins, S.; Hormaeche, I.; McConnell, M.J.; Pierce, S.; Cole, P.A.; Licht, J.; Zelent, A. Histone acetyltransferase activity of p300 is required for transcriptional repression by the promyelocytic leukemia zinc finger protein (2005), Mol. Cell. Biol., 25, 5552-5566.
[Huang 2005] Huang, W.C.; Chen, C.C. Akt phosphorylation of p300 at Ser-1834 is essential for its histone acetyltransferase and transcriptional activity (2005), Mol. Cell. Biol., 25, 6592-6602.
[Qin 2006] Qin, S.; Parthun, M.R. Recruitment of the type B histone acetyltransferase Hat1p to chromatin is linked to DNA double-strand breaks (2006), Mol. Cell. Biol., 26, 3649-3658.
[Ciurciu 2006] Ciurciu, A.; Komonyi, O.; Pankotai, T.; Boros, I.M. The Drosophila histone acetyltransferase Gcn5 and transcriptional adaptor Ada2a are involved in nucleosomal histone H4 acetylation (2006), Mol. Cell. Biol., 26, 9413-9423.
[Gong 2006] Gong, J.; Zhu, J.; Goodman, O.B.; Pestell, R.G.; Schlegel, P.N.; Nanus, D.M.; Shen, R. Activation of p300 histone acetyltransferase activity and acetylation of the androgen receptor by bombesin in prostate cancer cells (2006), Oncogene, 25, 2011-2021.
[Morimoto 2008] Morimoto, T.; Sunagawa, Y.; Kawamura, T.; Takaya, T.; Wada, H.; Nagasawa, A.; Komeda, M.; Fujita, M.; Shimatsu, A.; Kita, T.; Hasegawa, K. The dietary compound curcumin inhibits p300 histone acetyltransferase activity and prevents heart failure in rats (2008), J. Clin. Invest., 118, 868-878.
[Badri 2008] Badri, K.R.; Zhou, Y.; Dhru, U.; Aramgam, S.; Schuger, L. Tension Induced/inhibited Proteins (TIPs) are novel partners of the histone acetyltransferase p300: TIPs SANT domain in p300 activity and TIP-6-induced adipogenesis (2008), Mol. Cell. Biol., 28, 6358-6372.
[Barman 2008] Barman, H.K.; Takami, Y.; Nishijima, H.; Shibahara, K.; Sanematsu, F.; Nakayama, T. Histone acetyltransferase-1 regulates integrity of cytosolic histone H3-H4 containing complex (2008), Biochem. Biophys. Res. Commun., 373, 624-630.
[Achour 2009] Achour, M.; Fuhrmann, G.; Alhosin, M.; Ronde, P.; Chataigneau, T.; Mousli, M.; Schini-Kerth, V.B.; Bronner, C. UHRF1 recruits the histone acetyltransferase Tip60 and controls its expression and activity (2009), Biochem. Biophys. Res. Commun., 390, 523-528.
[Dmitriev 2008] Dmitriev, R.I.; Shakhparonov, M.I.; Pestov, N.B. Structure and function of MYST1 histone acetyltransferase in the interactome of animal cells (2008), Biochemistry (Moscow), 73, 839-852.
[Voss 2009] Voss, A.K.; Thomas, T. MYST family histone acetyltransferases take center stage in stem cells and development (2009), Bioessays, 31, 1050-1061.
[Dekker 2009] Dekker, F.J.; Ghizzoni, M.; van der Meer, N.; Wisastra, R.; Haisma, H.J. Inhibition of the PCAF histone acetyl transferase and cell proliferation by isothiazolones (2009), Bioorg. Med. Chem., 17, 460-466.
[Perez-Campo 2009] Perez-Campo, F.M.; Borrow, J.; Kouskoff, V.; Lacaud, G. The histone acetyl transferase activity of monocytic leukemia zinc finger is critical for the proliferation of hematopoietic precursors (2009), Blood, 113, 4866-4874.
[Li 2010] Li, X.; Hu, X.; Patel, B.; Zhou, Z.; Liang, S.; Ybarra, R.; Qiu, Y.; Felsenfeld, G.; Bungert, J.; Huang, S. H4R3 methylation facilitates beta-globin transcription by regulating histone acetyltransferase binding and H3 acetylation (2010), Blood, 115, 2028-2037.
[Kim 2009a] Kim, W.; Benhamed, M.; Servet, C.; Latrasse, D.; Zhang, W.; Delarue, M.; Zhou, D.X. Histone acetyltransferase GCN5 interferes with the miRNA pathway in Arabidopsis (2009), Cell Res., 19, 899-909.
[Berndsen 2008] Berndsen, C.E.; Denu, J.M. Catalysis and substrate selection by histone/protein lysine acetyltransferases (2008), Curr. Opin. Struct. Biol., 18, 682-689.
[Wang 2010] Wang, J.; Weaver, I.; Gauthier-Fisher, A.; Wang, H.; He, L.; Yeomans, J.; Wondisford, F.; Kaplan, D.; Miller, F. CBP histone acetyltransferase activity regulates embryonic neural differentiation in the normal and Rubinstein-Taybi syndrome brain (2010), Dev. Cell, 18, 114-125.
[Ghizzoni 2009] Ghizzoni, M.; Haisma, H.J.; Dekker, F.J. Reactivity of isothiazolones and isothiazolone-1-oxides in the inhibition of the PCAF histone acetyltransferase (2009), Eur. J. Med. Chem., 44, 4855-4861.
[Poveda 2008] Poveda, A.; Sendra, R. Site specificity of yeast histone acetyltransferase B complex in vivo (2008), FEBS J., 275, 2122-2136.
[Leemhuis 2008] Leemhuis, H.; Nightingale, K.P.; Hollfelder, F. Directed evolution of a histone acetyltransferase - enhancing thermostability, whilst maintaining catalytic activity and substrate specificity (2008), FEBS J., 275, 5635-5647.
[Iizuka 2009] Iizuka, M.; Takahashi, Y.; Mizzen, C.A.; Cook, R.G.; Fujita, M.; Allis, C.D.; Frierson, H.F.; Fukusato, T.; Smith, M.M. Histone acetyltransferase Hbo1: catalytic activity, cellular abundance, and links to primary cancers (2009), Gene, 436, 108-114.
[Miotto 2008] Miotto, B.; Struhl, K. HBO1 histone acetylase is a coactivator of the replication licensing factor Cdt1 (2008), Genes Dev., 22, 2633-2638.
[Chen 2008] Chen, W.; Bacanamwo, M.; Harrison, D.G. Activation of p300 histone acetyltransferase activity is an early endothelial response to laminar shear stress and is essential for stimulation of endothelial nitric-oxide synthase mRNA transcription (2008), J. Biol. Chem., 283, 16293-16298.
[Ko 2009] Ko, M.H.; Puglielli, L. Two endoplasmic reticulum (ER)/ER intermediate compartment-based lysine acetyltransferases post-translationally regulate BACE1 levels (2009), J. Biol. Chem., 284, 2482-2492.
[Cai 2009] Cai, Y.; Jin, J.; Swanson, S.K.; Cole, M.D.; Choi, S.H.; Florens, L.; Washburn, M.P.; Conaway, J.W.; Conaway, R.C. Subunit composition and substrate specificity of a MOF-containing histone acetyltransferase distinct from the male-specific lethal (MSL) complex (2009), J. Biol. Chem., 285, 4268-4272.
[Fillingham 2008] Fillingham, J.; Recht, J.; Silva, A.C.; Suter, B.; Emili, A.; Stagljar, I.; Krogan, N.J.; Allis, C.D.; Keogh, M.C.; Greenblatt, J.F. Chaperone control of the activity and specificity of the histone H3 acetyltransferase Rtt109 (2008), Mol. Cell. Biol., 28, 4342-4353.
[Miotto 2010] Miotto, B.; Struhl, K. HBO1 histone acetylase activity is essential for DNA replication licensing and inhibited by geminin (2010), Mol. Cell, 37, 57-66.
[Aquea 2010] Aquea, F.; Timmermann, T.; Arce-Johnson, P. Analysis of histone acetyltransferase and deacetylase families of Vitis vinifera (2010), Plant Physiol. Biochem., 48, 194-199.
[Kim 2009b] Kim, M.K.; Shin, J.M.; Eun, H.C.; Chung, J.H. The role of p300 histone acetyltransferase in UV-induced histone modifications and MMP-1 gene transcription (2009), PLoS ONE, 4, e4864.
[Calao 2008] Calao, M.; Burny, A.; Quivy, V.; Dekoninck, A.; Van Lint, C. A pervasive role of histone acetyltransferases and deacetylases in an NF-kappaB-signaling code (2008), Trends Biochem. Sci., 33, 339-349.
[Vonlaufen 2010] Vonlaufen, N.; Naguleswaran, A.; Coppens, I.; Sullivan, W.J. MYST family lysine acetyltransferase facilitates ataxia telangiectasia mutated (ATM) kinase-mediated DNA damage response in Toxoplasma gondii (2010), J. Biol. Chem., 285, 11154-11161.
[Miao 2010] Miao, J.; Fan, Q.; Cui, L.; Li, X.; Wang, H.; Ning, G.; Reese, J.C.; Cui, L. The MYST family histone acetyltransferase regulates gene expression and cell cycle in malaria parasite Plasmodium falciparum (2010), Mol. Microbiol., 78, 883-902.
[Liu 2013] Liu, Z.; Luo, X.; Liu, L.; Zhao, W.; Guo, S.; Guo, Y.; Wang, N.; He, H.; Liao, X.; Ma, W.; Zhou, H.; Zhang, T. Histone acetyltransferase p300 promotes MKL1-mediated transactivation of catechol-O-methyltransferase gene (2013), Acta Biochim. Biophys. Sin. (Shanghai), 45, 1002-1010.
[Jeffers 2016a] Jeffers, V.; Gao, H.; Checkley, L.A.; Liu, Y.; Ferdig, M.T.; Sullivan, W.J. Garcinol inhibits GCN5-mediated lysine acetyltransferase activity and prevents replication of the parasite Toxoplasma gondii (2016), Antimicrob. Agents Chemother., 60, 2164-2170.
[Kikuchi 2015] Kikuchi, H.; Nakayama, M.; Kuribayashi, F.; Mimuro, H.; Imajoh-Ohmi, S.; Nishitoh, H.; Nakayama, T. Histone acetyltransferase PCAF is involved in transactivation of Bcl-6 and Pax5 genes in immature B cells (2015), Biochem. Biophys. Res. Commun., 467, 509-513.
[Secci 2014] Secci, D.; Carradori, S.; Bizzarri, B.; Bolasco, A.; Ballario, P.; Patramani, Z.; Fragapane, P.; Vernarecci, S.; Canzonetta, C.; Filetici, P. Synthesis of a novel series of thiazole-based histone acetyltransferase inhibitors (2014), Bioorg. Med. Chem., 22, 1680-1689.
[Simo-Riudalbas 2015] Simo-Riudalbas, L.; Perez-Salvia, M.; Setien, F.; Villanueva, A.; Moutinho, C.; Martinez-Cardus, A.; Moran, S.; Berdasco, M.; Gomez, A.; Vidal, E.; Soler, M.; Heyn, H.; Vaquero, A.; de la Torre, C.; Barcelo-Batllori, S.; Vidal, A.; Roz, L.; Pastorino, U.; Szakszon, K.; Borck, G.; Moura, C.S.; Carneiro, F.; Zondervan, I.; Savola, S.; Iwakawa, R.; Kohno, T.; Yokota, J.; Esteller, M. KAT6B is a tumor suppressor histone H3 lysine 23 acetyltransferase undergoing genomic loss in small cell lung cancer (2015), Cancer Res., 75, 3936-3945.
[Wapenaar 2015] Wapenaar, H.; van der Wouden, P.E.; Groves, M.R.; Rotili, D.; Mai, A.; Dekker, F.J. Enzyme kinetics and inhibition of histone acetyltransferase KAT8 (2015), Eur. J. Med. Chem., 105, 289-296.
[Chen 2013] Chen, L.; Wei, T.; Si, X.; Wang, Q.; Li, Y.; Leng, Y.; Deng, A.; Chen, J.; Wang, G.; Zhu, S.; Kang, J. Lysine acetyltransferase GCN5 potentiates the growth of non-small cell lung cancer via promotion of E2F1, cyclin D1, and cyclin E1 expression (2013), J. Biol. Chem., 288, 14510-14521.
[Stilger 2013] Stilger, K.L.; Sullivan, W.J. Elongator protein 3 (Elp3) lysine acetyltransferase is a tail-anchored mitochondrial protein in Toxoplasma gondii (2013), J. Biol. Chem., 288, 25318-25329.
[Zhang 2015] Zhang, P.; Liu, Y.; Jin, C.; Zhang, M.; Tang, F.; Zhou, Y. Histone acetyltransferase GCN5 regulates osteogenic differentiation of mesenchymal stem cells by inhibiting NF-kappaB (2015), J. Bone Miner. Res., 31, 391-402.
[Zheng 2013] Zheng, X.; Gai, X.; Ding, F.; Lu, Z.; Tu, K.; Yao, Y.; Liu, Q. Histone acetyltransferase PCAF up-regulated cell apoptosis in hepatocellular carcinoma via acetylating histone H4 and inactivating AKT signaling (2013), Mol. Cancer, 12, 96.
[Feller 2015] Feller, C.; Forne, I.; Imhof, A.; Becker, P.B. Global and specific responses of the histone acetylome to systematic perturbation (2015), Mol. Cell, 57, 559-571.
[Fuellgrabe 2013] Fuellgrabe, J.; Lynch-Day, M.A.; Heldring, N.; Li, W.; Struijk, R.B.; Ma, Q.; Hermanson, O.; Rosenfeld, M.G.; Klionsky, D.J.; Joseph, B. The histone H4 lysine 16 acetyltransferase hMOF regulates the outcome of autophagy (2013), Nature, 500, 468-471.
[Hu 2015] Hu, Z.; Song, N.; Zheng, M.; Liu, X.; Liu, Z.; Xing, J.; Ma, J.; Guo, W.; Yao, Y.; Peng, H.; Xin, M.; Zhou, D.X.; Ni, Z.; Sun, Q. Histone acetyltransferase GCN5 is essential for heat stress-responsive gene activation and thermotolerance in Arabidopsis (2015), Plant J., 84, 1178-1191.
[Jeffers 2016b] Jeffers, V.; Gao, H.; Checkley, L.A.; Liu, Y.; Ferdig, M.T.; Sullivan, W.J. Garcinol inhibits GCN5-mediated lysine acetyltransferase activity and prevents replication of the parasite Toxoplasma gondii (2016), Antimicrob. Agents Chemother., 60, 2164-2170 .
[Ouyang 2019] Ouyang, C.; Mu, J.; Lu, Q.; Li, J.; Zhu, H.; Wang, Q.; Zou, M.H.; Xie, Z. Autophagic degradation of KAT2A/GCN5 promotes directional migration of vascular smooth muscle cells by reducing TUBA/alpha-tubulin acetylation (2019), Autophagy, 2019, 1-18 .
[Liu 2019a] Liu, Y.; Bao, C.; Wang, L.; Han, R.; Beier, U.H.; Akimova, T.; Cole, P.A.; Dent, S.Y.R.; Hancock, W.W. Complementary roles of GCN5 and PCAF in Foxp3+ T-regulatory cells (2019), Cancers (Basel), 11, 554 .
[Lan 2020] Lan, R.; Wang, Q. Deciphering structure, function and mechanism of lysine acetyltransferase HBO1 in protein acetylation, transcription regulation, DNA replication and its oncogenic properties in cancer (2020), Cell. Mol. Life Sci., 77, 637-649 .
[Yin 2017] Yin, S.; Jiang, X.; Jiang, H.; Gao, Q.; Wang, F.; Fan, S.; Khan, T.; Jabeen, N.; Khan, M.; Ali, A.; Xu, P.; Pandita, T.; Fan, H.; Zhang, Y.; Shi, Q. Histone acetyltransferase KAT8 is essential for mouse oocyte development by regulating reactive oxygen species levels (2017), Development, 144, 2165-2174 .
[Liu 2019b] Liu, R.; Zhang, Z.; Yang, H.; Zhou, K.; Geng, M.; Zhou, W.; Zhang, M.; Huang, X.; Li, Y. Design, synthesis, and biological evaluation of a new class of histone acetyltransferase p300 inhibitors (2019), Eur. J. Med. Chem., 180, 171-190 .
[Fiorentino 2018] Fiorentino, F.; Mai, A.; Rotili, D. Lysine acetyltransferase inhibitors structure-activity relationships and potential therapeutic implications (2018), Future Med. Chem., 10, 1067-1091 .
[Dacquay 2017] Dacquay, L.; Flint, A.; Butcher, J.; Salem, D.; Kennedy, M.; Kaern, M.; Stintzi, A.; Baetz, K. NuA4 lysine acetyltransferase complex contributes to phospholipid homeostasis in Saccharomyces cerevisiae (2017), G3 (Bethesda), 7, 1799-1809 .
[Thorsheim 2016] Thorsheim, K.; Persson, A.; Siegbahn, A.; Tykesson, E.; Westergren-Thorsson, G.; Mani, K.; Ellervik, U. Disubstituted naphthyl beta-D-xylopyranosides Synthesis, GAG priming, and histone acetyltransferase (HAT) inhibition (2016), Glycoconj. J., 33, 245-257 .
[Inagaki 2016b] Inagaki, Y.; Shiraki, K.; Sugimoto, K.; Yada, T.; Tameda, M.; Ogura, S.; Yamamoto, N.; Takei, Y.; Ito, M. Epigenetic regulation of proliferation and invasion in hepatocellular carcinoma cells by CBP/p300 histone acetyltransferase activity (2016), Int. J. Oncol., 48, 533-540 .
[Zhang 2016] Zhang, P.; Liu, Y.; Jin, C.; Zhang, M.; Tang, F.; Zhou, Y. Histone acetyltransferase GCN5 regulates osteogenic differentiation of mesenchymal stem cells by inhibiting NF-kappaB (2016), J. Bone Miner. Res., 31, 391-402 .
[Rouble 2018] Rouble, A.N.; Hawkins, L.J.; Storey, K.B. Roles for lysine acetyltransferases during mammalian hibernation (2018), J. Therm. Biol., 74, 71-76 .
[Dent 2017] Dent, J.R.; Martins, V.F.; Svensson, K.; LaBarge, S.A.; Schlenk, N.C.; Esparza, M.C.; Buckner, E.H.; Meyer, G.A.; Hamilton, D.L.; Schenk, S.; Philp, A. Muscle-specific knockout of general control of amino acid synthesis 5 (GCN5) does not enhance basal or endurance exercise-induced mitochondrial adaptation (2017), Mol. Metab., 6, 1574-1584 .
[Lu Vo 2017] Lu Vo, T.; Park, J.; Seo, J.; Lee, E.; Choi, H.; Bae, S.; Le, H.; An, S.; Lee, H.; Wee, H.; Kim, K. ARD1-mediated aurora kinase A acetylation promotes cell proliferation and migration (2017), Oncotarget, 8, 57216-57230 .
[Rollins 2017] Rollins, M.; Huard, S.; Morettin, A.; Takuski, J.; Pham, T.T.; Fullerton, M.D.; Cote, J.; Baetz, K. Lysine acetyltransferase NuA4 and acetyl-CoA regulate glucose-deprived stress granule formation in Saccharomyces cerevisiae (2017), PLoS Genet., 13, e1006626 .
[Lamparter 2016] Lamparter, C.; Winn, L. Valproic acid exposure decreases Cbp/p300 protein expression and histone acetyltransferase activity in P19 cells (2016), Toxicol. Appl. Pharmacol., 306, 69-78 .